iUMNK88_1353: Lipopolysaccharide Biosynthesis Recycling
Organism: Escherichia coli UMNK88
2 reactions and 6 genes.

reaction | equation | compartment | EC | gene rule | PMID
ENLIPIDAt1ex: Phosphoethanolamine lipid IVa transport via vector periplasm to extracellular | Periplasmic lipid A binding protein + 1' Phosphoethanolamin lipidIVa => 1' Phosphoethanolamin lipidIVa | periplasm | - | (UMNK88_3963 and UMNK88_5207 and UMNK88_5208) or (UMNK88_3963 and UMNK88_5207 and UMNK88_5208 and UMNK88_3961) | -
ENLIPIDAt2ex: Phosphoethanolamine lipid IVa transport via vector periplasm to extracellular | 1' Phosphoethanolamin lipidIVa [periplasm] => Periplasmic lipid A binding protein [periplasm] + 1' Phosphoethanolamin lipidIVa [extracellular space] | several | - | UMNK88_54 and UMNK88_677 | -

Genes: UMNK88_3963, UMNK88_5207, UMNK88_5208, UMNK88_3961, UMNK88_54, UMNK88_677